EC 1.1.1.202: 1,3-propanediol dehydrogenase (BRENDA) (part 1 of 3)
Synonyms: (NADH)-linked 1,3-PD oxidoreductase, 1,3-PD dehydrogenase, 1,3-PD oxidoreductase, 1,3-PD-DH, 1,3-PD:NAD+ oxidoreductase, 1,3-PDDH, 1,3-Pdiol dehydrogenase, 1,3-propanediol dehydrogenase, 1,3-propanediol oxidoreductase, 1,3-propanediol-oxidoreductase, 1,3-propanediol-oxydoreductase, 1,3-propanediol:NAD oxidoreductase, 3-hydroxypropionaldehyde reductase, ADH3, dehydrogenase, 1,3-propanediol, DhaT, lr_0030, lr_1734, NADH-dependent 1,3-PD dehydrogenase, NADH-dependent 1,3-propanediol oxidoreductase, NADH-linked 1,3-propanediol oxidoreductase, PDOR, YqhD
BRENDA pathways: degradation of sugar alcohols; ethanol fermentation; lipid metabolism; propanol degradation
KEGG pathways: Biosynthesis of secondary metabolites; Butanoate metabolism; Fatty acid degradation; Glycerolipid metabolism; Glycolysis / Gluconeogenesis; Methane metabolism; Microbial metabolism in diverse environments; Propanoate metabolism; Pyruvate metabolism
MetaCyc pathways: (S)-propane-1,2-diol degradation; 1,3-propanediol biosynthesis (engineered); acetaldehyde biosynthesis I; acetylene degradation (anaerobic); butanol and isobutanol biosynthesis (engineered); cytidine-5'-diphosphate-glycerol biosynthesis; ethanol degradation I; ethanol degradation II; ethanolamine utilization; glycerol degradation II; glycerol degradation III; glycerol degradation V; heterolactic fermentation; methanol oxidation to carbon dioxide; methanol oxidation to formaldehyde II; mixed acid fermentation; pyruvate fermentation to butanol I; pyruvate fermentation to butanol II (engineered); pyruvate fermentation to ethanol I; pyruvate fermentation to ethanol II; pyruvate fermentation to ethanol III; superpathway of fermentation (Chlamydomonas reinhardtii)

Protein:
- Klebsiella pneumoniae, Limosilactobacillus reuteri, Lentilactobacillus buchneri, Levilactobacillus brevis, Citrobacter freundii, Clostridium pasteurianum, Klebsiella pneumoniae M5a1, Clostridium butyricum, Clostridium butyricum VPI 3266, Escherichia coli, Escherichia coli SYU 21132, Aquifex aeolicus, Citrobacter freundii DSM 30040, Clostridium butyricum E5, Clostridium perfringens, Klebsiella pneumoniae DSM2026, Pantoea agglomerans, Thermotoga maritima, Klebsiella pneumoniae J2B, Clostridium butyricum YJH-09, Clostridium butyricum 15-42 [Johnson 1987, Talarico 1990, Abeles 1960, Schutz 1984, Sprenger 1989, Daniel 1995, Luers 1997, Veiga-da-Cunha 1992, Lin 2005, Gonzalez-Pajuelo 2006, Ma 2010a, Tang 2009, Seo 2009b, Zhao 2009a, Chen 2009, Zhao 2009b, Hao 2008b, Jeyakanthan 2010, Zhuge 2010, Stevens 2011, Jiang 2016, Durgapal 2014, Yun 2018, Apiwatanapiwat 2018]
- DSM 5431; Clostridium butyricum [Abbad-Andaloussi 1998]
- DSM2026; Klebsiella pneumoniae, Klebsiella pneumoniae DSM 2026 [Nemeth 2003]
- E5; Clostridium butyricum, Clostridium butyricum E5 [Malaoui 2000]
- LMG 1212t2; Clostridium butyricum, Clostridium butyricum LMG 1212t2 [Heyndrickx 1991]
- LMG 3285; Clostridium pasteurianum, Clostridium pasteurianum LMG 3285 [Heyndrickx 1991]
- derivative of ATCC 200721; Klebsiella pneumoniae, Klebsiella pneumoniae Cu [Seo 2009a]
- gene dhaT; Klebsiella pneumoniae [Fenghuan 2005, Marcal 2007]
- strain DSM 2026, gene dhaT; Klebsiella pneumoniae [Wang 2007]
- strain DSMZ 2026; Klebsiella pneumoniae [Nemeth 2008]
- A0A0C1Q6R1; Levilactobacillus brevis, Levilactobacillus brevis 6239 [Qi 2016]
- A7LGK0; Klebsiella pneumoniae [Durgapal 2014]
- dhaT (A0NIJ1); Oenococcus oeni, Oenococcus oeni ATCC BAA-1163 [Elleuche 2013]
- dhaT (A3RL85) (gene dhaT); Klebsiella pneumoniae, Klebsiella pneumoniae TUAC01 [Hao 2008a]
- dhaT (P45513); Citrobacter freundii [Qi 2013, Qi 2014]
- dhaT (Q59477); Klebsiella pneumoniae, Klebsiella pneumoniae J2B [Zhuge 2010, Oh 2013, Lama 2015]
- Q7WRJ3; Klebsiella pneumoniae [Marcal 2009, Ma 2010b]
- Q7WRJ3 (gene dhaT, strain DSM 2026); Klebsiella pneumoniae [Zheng 2004]
- TM_0920 (Q9X022) (gene TM0920, strain MSB8); Thermotoga maritima [Schwarzenbacher 2003]

Natural substrates and products:
- the enzyme can also use 1,4-butanediol, 1-butyl alcohol, 1-propanol, glycerol, or 1,2-propylene glycol as substrate. The optimal substrate is 3-hydroxypropanal in the catalytic reduction reaction, and the optimal substrate is propane-1,3-diol in the catalytic oxidation reaction; Clostridium pasteurianum, Clostridium butyricum, Clostridium butyricum E5 [Jiang 2016]
- 1,2-propylene glycol + NAD+ <=> ? + NADH + H+; Klebsiella pneumoniae, Pantoea agglomerans, Clostridium pasteurianum, Levilactobacillus brevis, Clostridium butyricum, Citrobacter freundii, Lentilactobacillus buchneri, Clostridium perfringens, Thermotoga maritima, Limosilactobacillus reuteri, Citrobacter freundii DSM 30040, Klebsiella pneumoniae DSM2026 [Jiang 2016]
- 1,3-propanediol + NAD+ -> 3-hydroxypropanal + NADH + H+; Klebsiella pneumoniae [Oh 2013]
- 1,4-butanediol + NAD+ <=> 4-hydroxybutanal + NADH + H+; Klebsiella pneumoniae, Pantoea agglomerans, Clostridium pasteurianum, Levilactobacillus brevis, Clostridium butyricum, Citrobacter freundii, Lentilactobacillus buchneri, Clostridium perfringens, Thermotoga maritima, Limosilactobacillus reuteri [Jiang 2016]
- 1-butyl alcohol + NAD+ <=> 1-butanal + NADH + H+; Klebsiella pneumoniae, Pantoea agglomerans, Clostridium pasteurianum, Levilactobacillus brevis, Clostridium butyricum, Citrobacter freundii, Lentilactobacillus buchneri, Clostridium perfringens, Thermotoga maritima, Limosilactobacillus reuteri [Jiang 2016]
- 1-propanol + NAD+ <=> propanal + NADH + H+; Klebsiella pneumoniae, Pantoea agglomerans, Clostridium pasteurianum, Levilactobacillus brevis, Clostridium butyricum, Citrobacter freundii, Lentilactobacillus buchneri, Clostridium perfringens, Thermotoga maritima, Limosilactobacillus reuteri, Clostridium butyricum E5, Citrobacter freundii DSM 30040, Klebsiella pneumoniae DSM2026 [Jiang 2016]
- 3-hydroxypropanal + NADH + H+ <=> propane-1,3-diol + NAD+; Klebsiella pneumoniae, Citrobacter freundii [Wang 2007, Nemeth 2008, Qi 2014]
- 3-hydroxypropanal + NADH + H+ <=> propane-1,3-diol + NAD+ (3-hydroxypropionaldehyde is an inhibitory intermediary metabolite in the 1,3-propanediol synthesis pathway during fermentation of raw material required for the synthesis of polytrimethylene terephthalate and other polyester fibers, accumulation of 3-hydroxypropanal in broth causes an irreversible cessation of the fermentation process); Klebsiella pneumoniae, Klebsiella pneumoniae TUAC01 [Hao 2008a]
- 3-hydroxypropanal + NADH + H+ <=> propane-1,3-diol + NAD+ (a key enzyme in the reductive pathway of anaerobic glycerol dissimilation converting glycerol to 1,3-propanediol in the human pathogen Klebsiella pneumoniae); Klebsiella pneumoniae [Marcal 2007]
- 3-hydroxypropanal + NADH + H+ <=> propane-1,3-diol + NAD+ (part of the conversion of glycerol to 1,3-propanediol, not the limiting step); Klebsiella pneumoniae [Zheng 2004]
- 3-hydroxypropanal + NADH + H+ <=> propane-1,3-diol + NAD+ (reduction of the aldehyde is the preferred reaction); Levilactobacillus brevis, Levilactobacillus brevis 6239 [Qi 2016]
- 3-hydroxypropanal + NADH + H+ <=> propane-1,3-diol + NAD+ (under physiological conditions, DhaT mostly catalyzes the forward reaction); Klebsiella pneumoniae, Klebsiella pneumoniae J2B [Lama 2015]
- 3-hydroxypropionaldehyde + NADH + H+ -> propane-1,3-diol + NAD+; Clostridium butyricum, Clostridium butyricum 15-42 [Apiwatanapiwat 2018]
- 3-hydroxypropionaldehyde + NADH + H+ <=> propane-1,3-diol + NAD+ (the enzyme is important in vivo for convertion of glycerol into propane-1,3-diol as second step after dehydration of glycerol by coenzyme B12-dependent glycerol dehydratase); Klebsiella pneumoniae [Fenghuan 2005]
- 3-hydroxypropionaldehyde + NADH -> propane-1,3-diol + NAD+; Klebsiella pneumoniae, Klebsiella pneumoniae M5a1 [Lin 2005]
- glycerol + NAD+ <=> glyceraldehyde + NADH + H+; Klebsiella pneumoniae, Pantoea agglomerans, Clostridium pasteurianum, Levilactobacillus brevis, Clostridium butyricum, Citrobacter freundii, Lentilactobacillus buchneri, Clostridium perfringens, Thermotoga maritima, Limosilactobacillus reuteri, Clostridium butyricum E5, Citrobacter freundii DSM 30040, Klebsiella pneumoniae DSM2026 [Jiang 2016]
- glycerol + NADH -> propane-1,3-diol + NAD+; Clostridium butyricum, Clostridium butyricum VPI 3266 [Gonzalez-Pajuelo 2006]
- propane-1,3-diol + NAD+ -> 3-hydroxypropanal + NADH; Clostridium pasteurianum, Clostridium pasteurianum LMG 3285, Klebsiella pneumoniae, Levilactobacillus brevis, Lentilactobacillus buchneri, Clostridium butyricum [Heyndrickx 1991, Abeles 1960, Schutz 1984, Sprenger 1989, Luers 1997, Abbad-Andaloussi 1998, Veiga-da-Cunha 1992]
- propane-1,3-diol + NAD+ -> 3-hydroxypropanal + NADH (key enzyme of the 1,3-propanediol production pathway, high enzyme synthesis and activity in the anaerobic growth phase with increased use of glycerol); Klebsiella pneumoniae, Klebsiella pneumoniae DSM 2026 [Nemeth 2003]
- propane-1,3-diol + NAD+ <=> 3-hydroxypropanal + NADH; Klebsiella pneumoniae, Clostridium butyricum, Clostridium butyricum LMG 1212t2, Limosilactobacillus reuteri, Citrobacter freundii, Clostridium butyricum E5 [Johnson 1987, Heyndrickx 1991, Talarico 1990, Daniel 1995, Malaoui 2000]
- propane-1,3-diol + NAD+ <=> 3-hydroxypropanal + NADH + H+; Levilactobacillus brevis, Klebsiella pneumoniae, Pantoea agglomerans, Clostridium pasteurianum, Clostridium butyricum, Citrobacter freundii, Lentilactobacillus buchneri, Clostridium perfringens, Thermotoga maritima, Limosilactobacillus reuteri, Clostridium butyricum E5, Citrobacter freundii DSM 30040, Klebsiella pneumoniae DSM2026 [Qi 2016, Jiang 2016, Qi 2014]

Substrates and products:
- enzyme additionally accepts ethanol, 1-propanol, 2-mercaptoethanol and their reduces their corresponding aldehydes. No substrates: methanol, 1-butanol, glycerol or 2-propanol; Oenococcus oeni, Oenococcus oeni ATCC BAA-1163 [Elleuche 2013]
- the enzyme cannot oxidize 1-butanol, 1-propanol, and ethanol; Clostridium butyricum, Clostridium butyricum YJH-09 [Yun 2018]
- the enzyme shows a broad substrate specificity, PDOR can help reduce a broad range of aldehydes and ketones including 3-HPA, propionaldehyde, glyceraldehyde, acetone, hydroxyacetone, and dihydroxyacetone. No activity with acrolein. PDOR can also help oxidize many kinds of alcohols to generate the corresponding aldehydes, and this enzyme is most active with diols containing two primary hydroxy groups separated by one or two carbon atoms. Structure modeling, overview; Levilactobacillus brevis, Levilactobacillus brevis 6239 [Qi 2016]
- 1,2-propanediol + NAD+ -> 2-hydroxypropanal + NADH; Oenococcus oeni, Oenococcus oeni ATCC BAA-1163 [Elleuche 2013]
- 1,3-propanediol + NAD+ -> 3-hydroxypropanal + NADH (activity with 1,3-propanediol is highly dependent on the presence of Ni2+); Oenococcus oeni, Oenococcus oeni ATCC BAA-1163 [Elleuche 2013]
- 1,4-butanediol + NAD+ -> 4-hydroxybutanal + NADH; Levilactobacillus brevis, Lentilactobacillus buchneri [Veiga-da-Cunha 1992]
- 1,4-butanediol + NAD+ <=> 4-hydroxybutanal + NADH; Citrobacter freundii [Daniel 1995]
- 1,4-butanediol + NAD+ <=> 4-hydroxybutanal + NADH + H+; Levilactobacillus brevis [Qi 2016]
- 1-butanol + NAD+ -> NADH + butanal; Levilactobacillus brevis, Lentilactobacillus buchneri [Veiga-da-Cunha 1992]
- 1-butanol + NAD+ <=> 1-butanal + NADH + H+; Levilactobacillus brevis [Qi 2016]
- 1-butanol + NAD+ <=> NADH + butanal; Citrobacter freundii [Daniel 1995]
- 1-propanol + NAD+ -> NADH + propanal; Clostridium butyricum, Clostridium butyricum E5, Levilactobacillus brevis, Lentilactobacillus buchneri [Malaoui 2000, Veiga-da-Cunha 1992]
- 1-propanol + NAD+ <=> 1-propanal + NADH + H+; Levilactobacillus brevis [Qi 2016]
- 1-propanol + NAD+ <=> NADH + propanal; Citrobacter freundii [Daniel 1995]
- 2,3-butanediol + NAD+ <=> ? + NADH; Citrobacter freundii [Daniel 1995]
- 2-butanol + NAD+ -> NADH + butanone; Citrobacter freundii, Clostridium butyricum, Clostridium butyricum E5 [Daniel 1995, Malaoui 2000]
- 3-hydroxypropanal + NADH + H+ -> propane-1,3-diol + NAD+; Klebsiella pneumoniae, Klebsiella pneumoniae Cu [Seo 2009a, Durgapal 2014]
- 3-hydroxypropanal + NADH + H+ -> propane-1,3-diol + NAD+ (activity of PDOR in KG1 (pUC18K-dhaT) is 44fold higher than that of the wild-type strain. In the resting cell system, overexpression of 1,3-propanediol oxidoreductase leads to faster glycerol conversion and propane-1,3-diol production. After a 12 h conversion process, it improves the yield of propane-1,3-diol by 20.4% and enhances the conversion ratio of glycerol into propane-1,3-diol from 50.8% to 59.8%); Klebsiella pneumoniae [Zhao 2009b]
- 3-hydroxypropanal + NADH + H+ -> propane-1,3-diol + NAD+ (in the cell exponential growth phase, the reaction catalyzed by 1,3-propanediol oxidoreductase is the rate limiting step in 1,3-propanediol production); Klebsiella pneumoniae [Hao 2008b]
- 3-hydroxypropanal + NADH + H+ -> propane-1,3-diol + NAD+ (level of PDOR activity of Klebsiella pneumoniae/pETPkan-dhaT (1.64 U/mg) shows an increase of 0.9fold in PDOR activity with respect to the wild-type Klebsiella pneumoniae (0.85 U/mg). The recombinant strain Klebsiella pneumoniae/pETPkan-dhaT improves propane-1,3-diol production by 16.5% with respect to the wild-type strain); Klebsiella pneumoniae [Ma 2010a]
- 3-hydroxypropanal + NADH + H+ -> propane-1,3-diol + NAD+ (overexpression of PDOR increases activity by 3.2fold, enzyme activity ratio of PDOR/GDHt (glycerol dehydratase) also is increased. 3-hydroxypropanal accumulation is successfully decreased and the risk of fermentation cease is reduced at the same time by overexpression of PDOR and GDH (glycerol dehydrogenase)); Klebsiella pneumoniae [Chen 2009]
- 3-hydroxypropanal + NADH + H+ <=> propane-1,3-diol + NAD+; Klebsiella pneumoniae, Klebsiella pneumoniae TUAC01, Citrobacter freundii, Pantoea agglomerans, Clostridium pasteurianum, Levilactobacillus brevis, Clostridium butyricum, Lentilactobacillus buchneri, Clostridium perfringens, Thermotoga maritima, Limosilactobacillus reuteri, Clostridium butyricum E5, Citrobacter freundii DSM 30040, Klebsiella pneumoniae DSM2026, Klebsiella pneumoniae J2B, Clostridium butyricum YJH-09 [Zheng 2004, Marcal 2007, Hao 2008a, Ma 2010b, Qi 2013, Jiang 2016, Lama 2015, Yun 2018]
- 3-hydroxypropanal + NADH + H+ <=> propane-1,3-diol + NAD+ (reduction of the aldehyde is the preferred reaction, 3-hydroxypropanal is the preferred substrate); Levilactobacillus brevis, Levilactobacillus brevis 6239 [Qi 2016]
- 3-hydroxypropanal + NADH -> propane-1,3-diol + NAD+ (overexpression of PDOR does not affect the concentration of propane-1,3-diol, but it enhances the molar yield from 50.6 to 64.0% and reduces the concentration of by-products, among them, the concentrations of lactic acid, ethanol and succinic acid are decreased by 51.8, 50.6 and 47.4%, respectively. Activity of recombinant PDOR is 44fold higher than those of the wild-type. PDOR overexpression leads to a slower cell growth and lower productivity, and during the fed-batch fermentation in 3.7 l bioreactor, a growth stagnation is observed); Klebsiella pneumoniae, Klebsiella pneumoniae KG1 [Zhao 2009a]
- 3-hydroxypropanal + NADPH + H+ -> propane-1,3-diol + NADP+ (improvement of propane-1,3-diol production by a novel propane-1,3-diol operon of three genes (dhaB1 and dhaB2 from Clostridium butyricum and YqhD from Escherichia coli) tandemly arrayed under the control of a constitutive, temperature-sensitive promoter in the vector pBV220 for heterologous expression in Escherichia coli); Escherichia coli, Escherichia coli SYU 21132 [Tang 2009]
- 3-hydroxypropanal + NADPH + H+ -> propane-1,3-diol + NADP+ (the Escherichia coli yqhD homolog can replace the function of DhaT in the Klebsiella pneumoniae AK mutant strain defective in 1,3-PD oxidoreductase activity (DhaT). The yqhD homolog restores propane-1,3-diol production and 1,3-PD oxidoreductase activity. Level of propane-1,3-diol production during batch fermentation in the recombinant strain is comparable to that of the parent strain); Escherichia coli [Seo 2009b]
- 3-hydroxypropanal + NADPH + H+ <=> propane-1,3-diol + NADP+ (NADPH is not substrate for wild-type, but for mutant D41G); Klebsiella pneumoniae [Ma 2010b]
- 3-hydroxypropionaldehyde + NADH + H+ <=> propane-1,3-diol + NAD+; Klebsiella pneumoniae [Fenghuan 2005]
- 3-hydroxypropionaldehyde + NADH -> propane-1,3-diol + NAD+ (recombinant mutant Clostridium acetobutylicum strain DG1(pSPD5) expressing the enzyme from an introduced plasmid); Clostridium butyricum, Clostridium butyricum VPI 3266 [Gonzalez-Pajuelo 2006]
- acetaldehyde + NADH + H+ -> ethanol + NAD+; Klebsiella pneumoniae, Klebsiella pneumoniae J2B [Lama 2015]
- acetone + NADH + H+ -> ? (25.3% activity compared to propionaldehyde); Clostridium butyricum [Yun 2018]
- acetone + NADH + H+ <=> ? + NAD+; Levilactobacillus brevis [Qi 2016]
- butyraldehyde + NADH + H+ -> butan-1-ol + NAD+; Klebsiella pneumoniae [Lama 2015]
- dihydroxyacetone + NADH + H+ <=> ? + NAD+; Levilactobacillus brevis [Qi 2016]
- ethanol + NAD+ -> NADH + ethanal; Levilactobacillus brevis [Veiga-da-Cunha 1992]
- ethanol + NAD+ <=> acetaldehyde + NADH + H+; Levilactobacillus brevis, Levilactobacillus brevis 6239 [Qi 2016]
- ethanol + NAD+ <=> NADH + ethanal; Citrobacter freundii [Daniel 1995]
- ethylene glycol + NAD+ <=> NADH + ?; Citrobacter freundii [Daniel 1995]
- formaldehyde + NADH + H+ -> methanol + NAD+; Klebsiella pneumoniae, Klebsiella pneumoniae J2B [Lama 2015]
- glyceraldehyde + NADH + H+ <=> ? + NAD+; Levilactobacillus brevis [Qi 2016]
- glycerol + NAD+ <=> dihydroxyacetone + NADH + H+; Levilactobacillus brevis, Levilactobacillus brevis 6239 [Qi 2016]
- glycerol + NAD+ <=> dihydroxyacetone + NADH + H+ (24.1% activity compared to propane-1,3-diol); Clostridium butyricum, Clostridium butyricum YJH-09 [Yun 2018]
- glycerol + NAD+ <=> glyceraldehyde + NADH + H+; Citrobacter freundii, Clostridium butyricum, Clostridium butyricum E5, Levilactobacillus brevis, Lentilactobacillus buchneri [Daniel 1995, Malaoui 2000, Veiga-da-Cunha 1992]
- hydroxyacetone + NADH + H+ -> ? (30.6% activity compared to propionaldehyde); Clostridium butyricum [Yun 2018]
- hydroxyacetone + NADH + H+ <=> ? + NAD+; Levilactobacillus brevis [Qi 2016]
- propane-1,2-diol + NAD+ <=> 2-hydroxypropanal + NADH; Citrobacter freundii [Daniel 1995]
- propane-1,2-diol + NAD+ <=> 2-hydroxypropanal + NADH + H+; Levilactobacillus brevis [Qi 2016]
- propane-1,2-diol + NAD+ <=> 2-hydroxypropanal + NADH + H+ (21.5% activity compared to propane-1,3-diol); Clostridium butyricum, Clostridium butyricum YJH-09 [Yun 2018]
- propane-1,3-diol + NAD+ + H+ -> 3-hydroxypropanal + NADH; Klebsiella pneumoniae [Marcal 2009]
- propane-1,3-diol + NAD+ <=> 3-hydroxypropanal + NADH; Klebsiella pneumoniae, Klebsiella pneumoniae DSM 2026 [Nemeth 2003]
- propane-1,3-diol + NAD+ <=> 3-hydroxypropanal + NADH + H+; Klebsiella pneumoniae, Citrobacter freundii, Klebsiella pneumoniae J2B [Ma 2010b, Qi 2013, Lama 2015]
- propane-1,3-diol + NAD+ <=> 3-hydroxypropanal + NADH + H+ (100% activity); Clostridium butyricum, Clostridium butyricum YJH-09 [Yun 2018]
- propane-1,3-diol + NADP+ <=> 3-hydroxypropanal + NADPH + H+ (NADP+ is not substrate for wild-type, but for mutant D41G); Klebsiella pneumoniae [Ma 2010b]
- propionaldehyde + NADH + H+ -> propan-1-ol + NAD+; Klebsiella pneumoniae [Lama 2015]
- propionaldehyde + NADH + H+ -> propan-1-ol + NAD+ (100% activity); Clostridium butyricum [Yun 2018]
- valeraldehyde + NADH + H+ -> pentan-1-ol + NAD+; Klebsiella pneumoniae [Lama 2015]

Cofactors:
- NADP+ has no coenzyme activity; Klebsiella pneumoniae [Johnson 1987]
- PDOR requires NAD(H) as a cofactor, but the highly conserved NAD(H) binding fingerprint pattern G-X-G-X-X-G is not present in the amino acid sequence; Citrobacter freundii [Qi 2014]
- no cofactor: NADPH; Oenococcus oeni [Elleuche 2013]
- NAD+; Klebsiella pneumoniae, Limosilactobacillus reuteri, Thermotoga maritima, Oenococcus oeni, Citrobacter freundii, Pantoea agglomerans, Clostridium pasteurianum, Levilactobacillus brevis, Clostridium butyricum, Lentilactobacillus buchneri, Clostridium perfringens [Johnson 1987, Talarico 1990, Zheng 2004, Schwarzenbacher 2003, Nemeth 2003, Fenghuan 2005, Wang 2007, Marcal 2007, Nemeth 2008, Hao 2008a, Marcal 2009, Elleuche 2013, Oh 2013, Qi 2013, Jiang 2016, Lama 2015, Qi 2014, Yun 2018]
- NAD+ (the enzyme contains a cofactor motif, the conserved sequence G-GG-S-X-X-D. The binding site for cofactor NAD(H) is located in the deep hydrophilic pocket between the PDOR two domains); Levilactobacillus brevis [Qi 2016]
- NADH; Klebsiella pneumoniae, Limosilactobacillus reuteri, Clostridium butyricum, Oenococcus oeni, Citrobacter freundii, Levilactobacillus brevis, Pantoea agglomerans, Clostridium pasteurianum, Lentilactobacillus buchneri, Clostridium perfringens, Thermotoga maritima [Johnson 1987, Talarico 1990, Zheng 2004, Nemeth 2003, Lin 2005, Gonzalez-Pajuelo 2006, Fenghuan 2005, Wang 2007, Marcal 2007, Nemeth 2008, Hao 2008a, Seo 2009a, Zhao 2009a, Zhao 2009b, Hao 2008b, Elleuche 2013, Oh 2013, Qi 2013, Qi 2016, Jiang 2016, Lama 2015, Qi 2014, Apiwatanapiwat 2018]
- NADH (overexpression of PDOR leads to enhanced NADH and production ratio of NADH/NAD+ exceeds after the inducement of isopropyl-beta-D-thiogalactoside for the constructed strain); Klebsiella pneumoniae [Chen 2009]
- NADH (the electrostatic energy is the major force discriminating NADH from NADPH. Residue Asp41 is the key residue responsible for the coenzyme specificity); Klebsiella pneumoniae [Ma 2010b]
- NADH (the enzyme prefers NADH to NAD+ as cofactor. 0.5 mM NADH is chosen as optimum concentration); Clostridium butyricum [Yun 2018]
- NADPH; Escherichia coli [Tang 2009, Seo 2009b]
- NADPH (no substrate for wild-type, but substrate for mutant D41G); Klebsiella pneumoniae [Ma 2010b]

References:
[Johnson 1987] Johnson, E.A.; Lin, E.C.C. Klebsiella pneumoniae 1,3-propanediol:NAD+ oxidoreductase (1987), J. Bacteriol., 169, 2050-2054.
[Heyndrickx 1991] Heyndrickx, M.; De Vos, P.; Vancanneyt, M.; De Ley, J. The fermentation of glycerol by Clostridium butyricum LMG 1212t2 and 1213t1 and C. pasteurianum LMG 3285 (1991), Appl. Microbiol. Biotechnol., 34, 637-642.
[Talarico 1990] Talarico, T.L.; Axelsson, L.T.; Novotny, J.; Fiuzat, M.; Dobrogosz, W.J. Utilization of glycerol as a hydrogen acceptor by Lactobacillus reuteri: purification of 1,3-propanediol:NAD+ oxidoreductase (1990), Appl. Environ. Microbiol., 56, 943-948.
[Abeles 1960] Abeles, R.H.; Brownstein, A.M.; Randles, C.H. beta-Hydroxypropionaldehyde, an intermediate in the formation of 1,3-propanediol by Aerobacter aerogenes (1960), Biochim. Biophys. Acta, 41, 530-531.
[Schutz 1984] Schutz, H.; Radler, F. Anaerobic reduction of glycerol to propanediol-1,3 by Lactobacillus brevis and Lactobacillus buchneri (1984), Syst. Appl. Microbiol., 5, 169-178.
[Sprenger 1989] Sprenger, G.A.; Hammer, B.A.; Johnson, E.A.; Lin, E.C.C. Anaerobic growth of Escherichia coli on glycerol by importing genes of the dha regulon from Klebsiella pneumoniae (1989), J. Gen. Microbiol., 135, 1255-1262.
[Daniel 1995] Daniel, R.; Boenigk, R.; Gottschalk, G. Purification of 1,3-propanediol dehydrogenase from Citrobacter freundii and cloning, sequencing, and overexpression of the corresponding gene in Escherichia coli (1995), J. Bacteriol., 177, 2151-2156.
[Luers 1997] Luers, F.; Seyfried, M.; Daniel, R.; Gottschalk, G. Glycerol conversion to 1,3-propanediol by Clostridium pasteurianum: cloning and expression of the gene encoding 1,3-propanediol dehydrogenase (1997), FEMS Microbiol. Lett., 154, 337-345.
[Malaoui 2000] Malaoui, H.; Marczak, R. Purification and characterization of the 1,3-propanediol dehydrogenase of Clostridium butyricum E5 (2000), Enzyme Microb. Technol., 27, 399-405.
[Abbad-Andaloussi 1998] Abbad-Andaloussi, S.; Amine, J.; Gerard, P.; Petitdemange, H. Effect of glucose on glycerol metabolism by Clostridium butyricum DSM 5431 (1998), J. Appl. Microbiol., 84, 515-522.
[Veiga-da-Cunha 1992] Veiga-da-Cunha, M.; Foster, M.A. 1,3-Propanediol:NAD+ oxidoreductases of Lactobacillus brevis and Lactobacillus buchneri (1992), Appl. Environ. Microbiol., 58, 2005-2010.
[Zheng 2004] Zheng, Y.; Yang, C.; Baishan, F. Cloning and sequence analysis of the dhaT gene of the 1,3-propanediol regulon from Klebsiella pneumoniae (2004), Biotechnol. Lett., 26, 251-255.
[Schwarzenbacher 2003] Schwarzenbacher, R.; von Delft, F.; Canaves, J.M.; Brinen, L.S.; Dai, X.; Deacon, A.M.; Elsliger, M.A.; Eshaghi, S.; Floyd, R.; Godzik, A.; Grittini, C.; Grzechnik, S.K.; Guda, C.; Jaroszewski, L.; Karlak, C.; Klock, H.E.; Koesema, E.; Kovarik, J.S.; Kreusch, A.; Kuhn, P.; Lesley, S.A.; McMullan, D.; McPhillips, T.M.; Miller, M.A.; Miller, M.D.; Morse, A.; Moy, K.; Ouyang, J.; Page, R.; Robb, A.; Rodrigues, K.; Selby, T.L.; Spraggon, G.; Stevens, R.C.; van den Bedem, H.; Velasquez, J.; Vincent, J.; Wang, X.; West, B.; Wolf, G.; Hodgson, K.O.; Wooley, J.; Wilson, I.A. Crystal structure of an iron-containing 1,3-propanediol dehydrogenase (TM0920) from Thermotoga maritima at 1.3 A resolution (2003), Proteins, 54, 174-177.
[Nemeth 2003] Nemeth, A.; Kupcsulik, B.; Sevella, B. 1,3-Propanediol oxidoreductase production with Klebsiella pneumoniae DSM2026 (2003), World J. Microbiol. Biotechnol., 19, 659-663.
[Lin 2005] Lin, R.; Liu, H.; Hao, J.; Cheng, K.; Liu, D. Enhancement of 1,3-propanediol production by Klebsiella pneumoniae with fumarate addition (2005), Biotechnol. Lett., 27, 1755-1759.
[Gonzalez-Pajuelo 2006] Gonzalez-Pajuelo, M.; Meynial-Salles, I.; Mendes, F.; Soucaille, P.; Vasconcelos, I. Microbial conversion of glycerol to 1,3-propanediol: physiological comparison of a natural producer, Clostridium butyricum VPI 3266, and an engineered strain, Clostridium acetobutylicum DG1(pSPD5) (2006), Appl. Environ. Microbiol., 72, 96-101.
[Fenghuan 2005] Fenghuan, W.; Huijin, Q.; He, H.; Tan, T. High-level expression of the 1,3-propanediol oxidoreductase from Klebsiella pneumoniae in Escherichia coli (2005), Mol. Biotechnol., 31, 211-219.
[Wang 2007] Wang, F.; Qu, H.; Zhang, D.; Tian, P.; Tan, T. Production of 1,3-propanediol from glycerol by recombinant E. coli using incompatible plasmids system (2007), Mol. Biotechnol., 37, 112-119.
[Marcal 2007] Marcal, D.; Rego, A.T.; Fogg, M.J.; Wilson, K.S.; Carrondo, M.A.; Enguita, F.J. Crystallization and preliminary X-ray characterization of 1,3-propanediol dehydrogenase from the human pathogen Klebsiella pneumoniae (2007), Acta Crystallogr. Sect. F, 63, 249-251.
[Nemeth 2008] Nemeth, A.; Sevella, B. Development of a new bioprocess for production of 1,3-propanediol I.: modeling of glycerol bioconversion to 1,3-propanediol with Klebsiella pneumoniae enzymes (2008), Appl. Biochem. Biotechnol., 144, 47-58.
[Hao 2008a] Hao, J.; Wang, W.; Tian, J.; Li, J.; Liu, D. Decrease of 3-hydroxypropionaldehyde accumulation in 1,3-propanediol production by over-expressing dhaT gene in Klebsiella pneumoniae TUAC01 (2008), J. Ind. Microbiol. Biotechnol., 35, 735-741.
[Ma 2010a] Ma, Z.; Rao, Z.; Zhuge, B.; Fang, H.; Liao, X.; Zhuge, J. Construction of a Novel Expression System in Klebsiella pneumoniae and its Application for 1,3-Propanediol Production (2010), Appl. Biochem. Biotechnol., 162, 399-407.
[Tang 2009] Tang, X.; Tan, Y.; Zhu, H.; Zhao, K.; Shen, W. Microbial conversion of glycerol to 1,3-propanediol by an engineered strain of Escherichia coli (2009), Appl. Environ. Microbiol., 75, 1628-1634.
[Seo 2009a] Seo, M.Y.; Seo, J.W.; Heo, S.Y.; Baek, J.O.; Rairakhwada, D.; Oh, B.R.; Seo, P.S.; Choi, M.H.; Kim, C.H. Elimination of by-product formation during production of propane-1,3-diol in Klebsiella pneumoniae by inactivation of glycerol oxidative pathway (2009), Appl. Microbiol. Biotechnol., 84, 527-534.
[Seo 2009b] Seo, J.W.; Seo, M.Y.; Oh, B.R.; Heo, S.Y.; Baek, J.O.; Rairakhwada, D.; Luo, L.H.; Hong, W.K.; Kim, C.H. Identification and utilization of a 1,3-propanediol oxidoreductase isoenzyme for production of 1,3-propanediol from glycerol in Klebsiella pneumoniae (2009), Appl. Microbiol. Biotechnol., 85, 659-666.
[Zhao 2009a] Zhao, L.; Zheng, Y.; Ma, X.; Wei, D. Effects of over-expression of glycerol dehydrogenase and 1,3-propanediol oxidoreductase on bioconversion of glycerol into 1,3-propandediol by Klebsiella pneumoniae under micro-aerobic conditions (2009), Bioprocess Biosyst. Eng., 32, 313-320.
[Chen 2009] Chen, Z.; Liu, H.; Liu, D. Regulation of 3-hydroxypropionaldehyde accumulation in Klebsiella pneumoniae by overexpression of dhaT and dhaD genes (2009), Enzyme Microb. Technol., 45, 305-309.
[Marcal 2009] Marcal, D.; Rego, A.T.; Carrondo, M.A.; Enguita, F.J. 1,3-Propanediol dehydrogenase from Klebsiella pneumoniae: decameric quaternary structure and possible subunit cooperativity (2009), J. Bacteriol., 191, 1143-1151.
[Zhao 2009b] Zhao, L.; Ma, X.; Zheng, Y.; Zhang, J.; Wei, G.; Wei, D. Over-expression of glycerol dehydrogenase and 1,3-propanediol oxidoreductase in Klebsiella pneumoniae and their effects on conversion of glycerol into 1,3-propanediol in resting cell system (2009), J. Chem. Technol. Biotechnol., 84, 626-632.
[Hao 2008b] Hao, J.; Lin, R.; Zheng, Z.; Sun, Y.; Liu, D. 3-Hydroxypropionaldehyde guided glycerol feeding strategy in aerobic 1,3-propanediol production by Klebsiella pneumoniae (2008), J. Ind. Microbiol. Biotechnol., 35, 1615-1624.
[Jeyakanthan 2010] Jeyakanthan, J.; Thamotharan, S.; Panjikar, S.; Kitamura, Y.; Nakagawa, N.; Shinkai, A.; Kuramitsu, S.; Yokoyama, S. Expression, purification and X-ray analysis of 1,3-propanediol dehydrogenase (Aq_1145) from Aquifex aeolicus VF5 (2010), Acta Crystallogr. Sect. F, 66, 184-186.
[Zhuge 2010] Zhuge, B.; Zhang, C.; Fang, H.; Zhuge, J.; Permaul, K. Expression of 1,3-propanediol oxidoreductase and its isoenzyme in Klebsiella pneumoniae for bioconversion of glycerol into 1,3-propanediol (2010), Appl. Microbiol. Biotechnol., 87, 2177-2184.
[Ma 2010b] Ma, C.; Zhang, L.; Dai, J.; Xiu, Z. Relaxing the coenzyme specificity of 1,3-propanediol oxidoreductase from Klebsiella pneumoniae by rational design (2010), J. Biotechnol., 146, 173-178.
[Elleuche 2013] Elleuche, S.; Fodor, K.; Klippel, B.; von der Heyde, A.; Wilmanns, M.; Antranikian, G. Structural and biochemical characterisation of a NAD+-dependent alcohol dehydrogenase from Oenococcus oeni as a new model molecule for industrial biotechnology applications (2013), Appl. Microbiol. Biotechnol., 97, 8963-8975.
[Oh 2013] Oh, B.R.; Seo, J.W.; Heo, S.Y.; Luo, L.H.; Hong, W.K.; Park, D.H.; Kim, C.H. Efficient production of 1,3-propanediol from glycerol upon constitutive expression of the 1,3-propanediol oxidoreductase gene in engineered Klebsiella pneumoniae with elimination of by-product formation (2013), Bioprocess Biosyst. Eng., 36, 757-763.
[Stevens 2011] Stevens, M.J.; Vollenweider, S.; Meile, L.; Lacroix, C. 1,3-Propanediol dehydrogenases in Lactobacillus reuteri: impact on central metabolism and 3-hydroxypropionaldehyde production (2011), Microb. Cell Fact., 10, 61.
[Qi 2013] Qi, X.; Deng, W.; Wang, F.; Guo, Q.; Chen, H.; Wang, L.; He, X.; Huang, R. Molecular cloning, co-expression, and characterization of glycerol dehydratase and 1,3-propanediol dehydrogenase from Citrobacter freundii (2013), Mol. Biotechnol., 54, 469-474.
[Qi 2016] Qi, X.; Yun, J.; Qi, Y.; Zhang, H.; Wang, F.; Guo, Q.; Cao, Z. Expression and characterization of a novel 1,3-propanediol dehydrogenase from Lactobacillus brevis (2016), Appl. Biochem. Biotechnol., 179, 959-972.
[Jiang 2016] Jiang, W.; Wang, S.; Wang, Y.; Fang, B. Key enzymes catalyzing glycerol to 1,3-propanediol (2016), Biotechnol. Biofuels, 9, 57.
[Lama 2015] Lama, S.; Ro, S.; Seol, E.; Sekar, B.; Ainala, S.; Thangappan, J.; Song, H.; Seung, D.; Park, S. Characterization of 1,3-propanediol oxidoreductase (DhaT) from Klebsiella pneumoniae J2B (2015), Biotechnol. Bioprocess Eng., 20, 971-979.
[Qi 2014] Qi, X.; Zhu, J.; Luo, Y.; Lin, J.; Wang, X.; Ju, Z.; Chen, F.; Zhu, X.; Chen, H.; Sun, W.; Wang, L. Overexpression and characterization of the gene encoding 1,3-propanediol oxidoreductase of Citrobacter freundii (2014), Key Eng. Mater., 636, 121-124.
[Durgapal 2014] Durgapal, M.; Kumar, V.; Yang, T.H.; Lee, H.J.; Seung, D.; Park, S. Production of 1,3-propanediol from glycerol using the newly isolated Klebsiella pneumoniae J2B (2014), Bioresour. Technol., 159, 223-231 .
[Yun 2018] Yun, J.; Yang, M.; Magocha, T.A.; Zhang, H.; Xue, Y.; Zhang, G.; Qi, X.; Sun, W. Production of 1,3-propanediol using a novel 1,3-propanediol dehydrogenase from isolated Clostridium butyricum and co-biotransformation of whole cells (2018), Biores. Technol., 247, 838-843 .
[Apiwatanapiwat 2018] Apiwatanapiwat, W.; Vaithanomsat, P.; Thanapase, W.; Ratanakhanokchai, K.; Kosugi, A. Xylan supplement improves 1,3-propanediol fermentation by Clostridium butyricum (2018), J. Biosci. Bioeng., 125, 662-668 .